Candidate Homo sapiens genes, from OCR of the figure and alias matching: HK1, HK2

Caption: Three different architectures that extend two-component systems beyond simple linear pathwaysA) One-to-many branched pathway. One histidine kinase phosphorylates two response regulators.B) Many-to-one branched pathway. Two histidine kinases phosphorylate the same response regulator.C) Connector-mediated pathway. The HK1/RR1 two-component system activates expression of a connector protein X, which modulates the activity of the HK2/RR2 system. X may act on the histidine kinase or response regulator and may increase or decrease RR2 phosphorylation.
Paper: Two-Component Signaling Circuit Structure and Properties. Mark Goulian. Curr Opin Microbiol. ;13(2):184-189. PMC2847654, F1
Pathway figure: Three different architectures that extend two-component systems beyond simple linear pathwaysA) One-to-many branched pathway
